Enzyme: TRIM62
Organism: Homo sapiens
Modification: ubiquitination
Protein name: E3 ubiquitin-protein ligase TRIM62

Substrates and sites (the sources may list a subunit or partner of the modifying enzyme):
1. CARD9: Lys125 [SIGNOR; PMID 26488816]